Reactions of EC class 2.1.1 outside named pathways (BKMS-react) (part 2 of 6)

124. S-adenosyl-L-methionine + [protein]-L-arginine = S-adenosyl-L-homocysteine + [protein]-Nomega-methyl-L-arginine
   enzyme: type I protein arginine methyltransferase (EC 2.1.1.319); type II protein arginine methyltransferase (EC 2.1.1.320); type III protein arginine methyltransferase (EC 2.1.1.321)
   note: natural substrates, protein
   ids: MetaCyc RXN-16889; BRENDA BR51515
125. S-adenosyl-L-methionine + [protein]-Nomega-methyl-L-arginine = S-adenosyl-L-homocysteine + [protein]-Nomega,Nomega-dimethyl-L-arginine
   enzyme: type I protein arginine methyltransferase (EC 2.1.1.319); type II protein arginine methyltransferase (EC 2.1.1.320)
   note: natural substrates, protein
   ids: MetaCyc RXN-16891,RXN-16892; BRENDA BR51516,BR51518
126. S-adenosyl-L-methionine + [protein]-L-arginine = S-adenosyl-L-homocysteine + [protein]-N5-methyl-L-arginine
   enzyme: type IV protein arginine methyltransferase (EC 2.1.1.322)
   note: natural substrates, protein
   ids: MetaCyc RXN-16890; BRENDA BR51519
127. S-adenosyl-L-methionine + (S)-reticuline = S-adenosyl-L-homocysteine + (S)-tembetarine
   enzyme: reticuline N-methyltransferase (EC 2.1.1.337)
   note: natural substrates
   ids: MetaCyc RXN-18426; BRENDA BR51954
128. S-adenosyl-L-methionine + xanthohumol = S-adenosyl-L-homocysteine + 4-O-methylxanthohumol
   enzyme:  (EC 2.1.1); xanthohumol 4-O-methyltransferase (EC 2.1.1.339)
   note: natural substrates
   ids: MetaCyc RXN-18475,RXN-18476; BRENDA BR51957,BS439892
129. 2 S-adenosyl-L-methionine + 3-(aminomethyl)indole = 2 S-adenosyl-L-homocysteine + gramine
   enzyme: 3-aminomethylindole N-methyltransferase (EC 2.1.1.340)
   note: natural substrates
   ids: MetaCyc RXN-18224; BRENDA BR52050
130. 3 S-adenosyl-L-methionine + an ornithine lipid = 3 S-adenosyl-L-homocysteine + an N,N,N-trimethylornithine lipid
   enzyme: ornithine lipid N-methyltransferase (EC 2.1.1.344)
   note: natural substrates
   ids: MetaCyc RXN-18679; BRENDA BR52160
131. S-adenosyl-L-methionine + an ornithine lipid = S-adenosyl-L-homocysteine + an N-methylornithine lipid
   enzyme: ornithine lipid N-methyltransferase (EC 2.1.1.344)
   note: natural substrates
   ids: MetaCyc RXN-18674; BRENDA BR52161
132. S-adenosyl-L-methionine + an N-methylornithine lipid = S-adenosyl-L-homocysteine + an N,N-dimethylornithine lipid
   enzyme: ornithine lipid N-methyltransferase (EC 2.1.1.344)
   note: natural substrates
   ids: MetaCyc RXN-18675; BRENDA BR52162
133. S-adenosyl-L-methionine + an N,N-dimethylornithine lipid = S-adenosyl-L-homocysteine + an N,N,N-trimethylornithine lipid
   enzyme: ornithine lipid N-methyltransferase (EC 2.1.1.344)
   note: natural substrates
   ids: MetaCyc RXN-18676; BRENDA BR52163
134. 2 S-adenosyl-L-methionine + 4-hydroxytryptamine 4-phosphate = 2 S-adenosyl-L-homocysteine + psilocybin
   enzyme: psilocybin synthase (EC 2.1.1.345)
   note: natural substrates
   ids: MetaCyc RXN-19093; BRENDA BR52246
135. S-adenosyl-L-methionine + (+)-kolavelool = S-adenosyl-L-homocysteine + (+)-O-methylkolavelool
   enzyme: (+)-O-methylkolavelool synthase (EC 2.1.1.347)
   note: natural substrates
   ids: MetaCyc RXN-18974; BRENDA BR52314
136. S-Adenosyl-L-methionine + Adenine in mRNA <=> S-Adenosyl-L-homocysteine + N6-Methyladenine in mRNA
   enzyme: mRNA m6A methyltransferase (EC 2.1.1.348)
   note: natural substrates, nucleotide
   ids: MetaCyc RXN-19346; BRENDA BR52364
137. 2 S-adenosyl-L-methionine + a 2-demethylmenaquinone + reduced flavodoxin = S-adenosyl-L-homocysteine + L-methionine + 5'-deoxyadenosine + a 2-demethyl-8-methylmenaquinone + oxidized flavodoxin
   enzyme: menaquinone C8-methyltransferase (EC 2.1.1.350)
   note: natural substrates, generic
   ids: MetaCyc RXN-18518; BRENDA BR52532
138. S-adenosyl-L-methionine + nocamycin E = S-adenosyl-L-homocysteine + nocamycin I
   enzyme: nocamycin O-methyltransferase (EC 2.1.1.351)
   note: natural substrates
   ids: MetaCyc RXN-19059; BRENDA BR52573
139. 3 S-adenosyl-L-methionine + a [histone H3]-L-lysine9 = 3 S-adenosyl-L-homocysteine + a [histone H3]-N6,N6,N6-trimethyl-L-lysine9
   enzyme: [histone H3]-lysine9 N-trimethyltransferase (EC 2.1.1.355)
   note: natural substrates, protein
   ids: MetaCyc RXN-20617; BRENDA BR52803
140. S-adenosyl-L-methionine + a [histone H3]-L-lysine9 = S-adenosyl-L-homocysteine + a [histone H3]-N6-methyl-L-lysine9
   enzyme: [histone H3]-lysine9 N-trimethyltransferase (EC 2.1.1.355); [histone H3]-lysine9 N-methyltransferase (EC 2.1.1.367); [histone H3]-lysine9 N-dimethyltransferase (EC 2.1.1.368)
   note: natural substrates, protein
   ids: MetaCyc RXN-20599; BRENDA BR52804
141. 3 S-adenosyl-L-methionine + a [histone H3]-L-lysine4 = 3 S-adenosyl-L-homocysteine + a [histone H3]-N6,N6,N6-trimethyl-L-lysine4
   enzyme: [histone H3]-lysine4 N-trimethyltransferase (EC 2.1.1.354)
   note: natural substrates, protein
   ids: MetaCyc RXN-20616; BRENDA BR52807
142. S-adenosyl-L-methionine + a [histone H3]-L-lysine4 = S-adenosyl-L-homocysteine + a [histone H3]-N6-methyl-L-lysine4
   enzyme: [histone H3]-lysine4 N-trimethyltransferase (EC 2.1.1.354); [histone H3]-lysine4 N-methyltransferase (EC 2.1.1.364); [histone H3]-lysine4 N-dimethyltransferase (EC 2.1.1.370)
   note: natural substrates, protein
   ids: MetaCyc RXN-20598; BRENDA BR52808
143. 3 S-adenosyl-L-methionine + a [histone H3]-L-lysine27 = 3 S-adenosyl-L-homocysteine + a [histone H3]-N6,N6,N6-trimethyl-L-lysine27
   enzyme: [histone H3]-lysine27 N-trimethyltransferase (EC 2.1.1.356)
   note: natural substrates, protein
   ids: MetaCyc RXN-20618; BRENDA BR52811
144. S-adenosyl-L-methionine + a [histone H3]-L-lysine27 = S-adenosyl-L-homocysteine + a [histone H3]-N6-methyl-L-lysine27
   enzyme: [histone H3]-lysine27 N-trimethyltransferase (EC 2.1.1.356); [histone H3]-lysine27 N-methyltransferase (EC 2.1.1.369); [histone H3]-lysine27 N-dimethyltransferase (EC 2.1.1.371)
   note: natural substrates, protein
   ids: MetaCyc RXN-20600; BRENDA BR52812
145. S-adenosyl-L-methionine + a [histone H3]-N6-methyl-L-lysine27 = S-adenosyl-L-homocysteine + a [histone H3]-N6,N6-dimethyl-L-lysine27
   enzyme: [histone H3]-lysine27 N-dimethyltransferase (EC 2.1.1.371); [histone H3]-lysine27 N-trimethyltransferase (EC 2.1.1.356)
   note: natural substrates, protein
   ids: MetaCyc RXN-20606; BRENDA BR52813,BS448928
146. S-adenosyl-L-methionine + a [histone H3]-N6,N6-dimethyl-L-lysine27 = S-adenosyl-L-homocysteine + a [histone H3]-N6,N6,N6-trimethyl-L-lysine27
   enzyme: [histone H3]-lysine27 N-trimethyltransferase (EC 2.1.1.356)
   note: natural substrates, protein
   ids: MetaCyc RXN-20612; BRENDA BR52814,BS448925
147. 2 S-adenosyl-L-methionine + a [histone H3]-L-lysine36 = 2 S-adenosyl-L-homocysteine + a [histone H3]-N6,N6-dimethyl-L-lysine36
   enzyme: [histone H3]-lysine36 N-dimethyltransferase (EC 2.1.1.357)
   note: natural substrates, protein
   ids: MetaCyc RXN-20652; BRENDA BR52816
148. S-adenosyl-L-methionine + a [histone H3]-L-lysine36 = S-adenosyl-L-homocysteine + a [histone H3]-N6-methyl-L-lysine36
   enzyme: [histone H3]-lysine36 N-dimethyltransferase (EC 2.1.1.357); [histone H3]-lysine36 N-trimethyltransferase (EC 2.1.1.359)
   note: natural substrates, protein
   ids: MetaCyc RXN-20601; BRENDA BR52817
149. S-adenosyl-L-methionine + a [histone H3]-N6-methyl-L-lysine36 = S-adenosyl-L-homocysteine + a [histone H3]-N6,N6-dimethyl-L-lysine36
   enzyme: [histone H3]-lysine36 N-dimethyltransferase (EC 2.1.1.357); [histone H3]-lysine36 N-trimethyltransferase (EC 2.1.1.359)
   note: natural substrates, protein
   ids: MetaCyc RXN-20607; BRENDA BR52818
150. 3 S-adenosyl-L-methionine + a [histone H3]-L-lysine36 = 3 S-adenosyl-L-homocysteine + a [histone H3]-N6,N6,N6-trimethyl-L-lysine36
   enzyme: [histone H3]-lysine36 N-trimethyltransferase (EC 2.1.1.359)
   note: natural substrates, protein
   ids: MetaCyc RXN-20619; BRENDA BR52819
151. S-adenosyl-L-methionine + a [histone H3]-N6,N6-dimethyl-L-lysine36 = S-adenosyl-L-homocysteine + a [histone H3]-N6,N6,N6-trimethyl-L-lysine36
   enzyme: [histone H3]-lysine36 N-trimethyltransferase (EC 2.1.1.359)
   note: natural substrates, protein
   ids: MetaCyc RXN-20613; BRENDA BR52820
152. 3 S-adenosyl-L-methionine + a [histone H3]-L-lysine79 = 3 S-adenosyl-L-homocysteine + a [histone H3]-N6,N6,N6-trimethyl-L-lysine79
   enzyme: [histone H3]-lysine79 N-trimethyltransferase (EC 2.1.1.360)
   note: natural substrates, protein
   ids: MetaCyc RXN-20620; BRENDA BR52821
153. S-adenosyl-L-methionine + a [histone H3]-L-lysine79 = S-adenosyl-L-homocysteine + a [histone H3]-N6-methyl-L-lysine79
   enzyme: [histone H3]-lysine79 N-trimethyltransferase (EC 2.1.1.360)
   note: natural substrates, protein
   ids: MetaCyc RXN-20602; BRENDA BR52822
154. S-adenosyl-L-methionine + a [histone H3]-N6-methyl-L-lysine79 = S-adenosyl-L-homocysteine + a [histone H3]-N6,N6-dimethyl-L-lysine79
   enzyme: [histone H3]-lysine79 N-trimethyltransferase (EC 2.1.1.360)
   note: natural substrates, protein
   ids: MetaCyc RXN-20608; BRENDA BR52823
155. S-adenosyl-L-methionine + a [histone H3]-N6,N6-dimethyl-L-lysine79 = S-adenosyl-L-homocysteine + a [histone H3]-N6,N6,N6-trimethyl-L-lysine79
   enzyme: [histone H3]-lysine79 N-trimethyltransferase (EC 2.1.1.360)
   note: natural substrates, protein
   ids: MetaCyc RXN-20614; BRENDA BR52824
156. S-adenosyl-L-methionine + a [histone H4]-L-lysine20 = S-adenosyl-L-homocysteine + a [histone H4]-N6-methyl-L-lysine20
   enzyme: [histone H4]-lysine20 N-trimethyltransferase (EC 2.1.1.372); [histone H4]-lysine20 N-methyltransferase (EC 2.1.1.361)
   note: natural substrates, protein
   ids: MetaCyc RXN-20603; BRENDA BR52825,BS456643
157. S-Adenosyl-L-methionine + 3,3'-Di-O-methyl-4alpha-mannobiose <=> S-Adenosyl-L-homocysteine + 1,3,3'-Tri-O-methyl-4alpha-mannobiose
   enzyme: MMP 1-O-methyltransferase (EC 2.1.1.365)
   note: natural substrates
   ids: MetaCyc RXN-21046; BRENDA BR53072
158. 2 S-adenosyl-L-methionine + a [histone H3]-L-lysine9 = 2 S-adenosyl-L-homocysteine + a [histone H3]-N6,N6-dimethyl-L-lysine9
   enzyme: [histone H3]-lysine9 N-dimethyltransferase (EC 2.1.1.368);  (EC 2.1.1.hn)
   note: natural substrates, protein
   ids: MetaCyc RXN-21594; BRENDA BR53105
159. 2 S-adenosyl-L-methionine + a [histone H3]-L-lysine4 = 2 S-adenosyl-L-homocysteine + a [histone H3]-N6,N6-dimethyl-L-lysine4
   enzyme: [histone H3]-lysine4 N-dimethyltransferase (EC 2.1.1.370)
   note: natural substrates, protein
   ids: MetaCyc RXN-21595; BRENDA BR53109
160. 2 S-adenosyl-L-methionine + a [histone H3]-L-lysine27 = 2 S-adenosyl-L-homocysteine + a [histone H3]-N6,N6-dimethyl-L-lysine27
   enzyme: [histone H3]-lysine27 N-dimethyltransferase (EC 2.1.1.371)
   note: natural substrates, protein
   ids: MetaCyc RXN-21596; BRENDA BR53112
161. 3 S-adenosyl-L-methionine + a [histone H4]-L-lysine20 = 3 S-adenosyl-L-homocysteine + a [histone H4]-N6,N6,N6-trimethyl-L-lysine20
   enzyme: [histone H4]-lysine20 N-trimethyltransferase (EC 2.1.1.372)
   note: natural substrates, protein
   ids: MetaCyc RXN-21597; BRENDA BR53115
162. S-adenosyl-L-methionine + a [histone H4]-N6,N6-dimethyl-L-lysine20 = S-adenosyl-L-homocysteine + a [histone H4]-N6,N6,N6-trimethyl-L-lysine20
   enzyme: [histone H4]-lysine20 N-trimethyltransferase (EC 2.1.1.372)
   note: natural substrates, protein
   ids: MetaCyc RXN-20615; BRENDA BR53118,BS455576
163. 2 S-adenosyl-L-methionine + a [methyl coenzyme-M reductase]-L-arginine + reduced acceptor = S-adenosyl-L-homocysteine + L-methionine + 5'-deoxyadenosine + a [methyl coenzyme-M reductase]-(5S)-C-methyl-L-arginine + acceptor
   enzyme: [methyl coenzyme M reductase]-L-arginine C-5-methyltransferase (EC 2.1.1.379)
   note: natural substrates, generic, protein
   ids: MetaCyc RXN-21081; BRENDA BR53282
164. S-Adenosyl-L-methionine + tRNA adenine <=> S-Adenosyl-L-homocysteine + tRNA containing N6-methyladenine
   enzyme: tRNA (adenine-N6-)-methyltransferase (EC 2.1.1.55)
   note: natural substrates, nucleotide
   ids: KEGG R00599; MetaCyc TRNA-ADENINE-N6--METHYLTRANSFERASE-RXN; BRENDA BS289535
165. thiophenol + S-adenosyl-L-methionine = S-methylphenylmercaptan + S-adenosyl-L-homocysteine
   enzyme: thiol S-methyltransferase (EC 2.1.1.9)
   note: natural substrates
   ids: MetaCyc RXN-13726; BRENDA BS289705
166. S-adenosyl-L-methionine + lactenocin = S-adenosyl-L-homocysteine + desmycosin
   enzyme:  (EC 2.1.1); macrocin O-methyltransferase (EC 2.1.1.101)
   note: natural substrates
   ids: MetaCyc RXN-15071; BRENDA BS319565
167. S-adenosyl-L-methionine + demethyllactenocin = S-adenosyl-L-homocysteine + lactenocin
   enzyme:  (EC 2.1.1); demethylmacrocin O-methyltransferase (EC 2.1.1.102)
   note: natural substrates
   ids: MetaCyc RXN-15070; BRENDA BS319569
168. desmosterol + S-adenosyl-L-methionine = 24-methylenedesmosterol + S-adenosyl-L-homocysteine
   enzyme: sterol 24-C-methyltransferase (EC 2.1.1.41);  (EC 2.1.1); cycloartenol 24-C-methyltransferase (EC 2.1.1.142)
   note: natural substrates
   ids: KEGG R03725; MetaCyc RXN-21840; BRENDA BS319705
169. S-adenosyl-L-methionine + 8-hydroxykaempferol = S-adenosyl-L-homocysteine + 8-methoxykaempferol
   enzyme: 8-hydroxyquercetin 8-O-methyltransferase (EC 2.1.1.88)
   note: natural substrates
   ids: MetaCyc RXN-15525; BRENDA BS319984
170. S-adenosyl-L-methionine + 11-O-demethyl-17-O-deacetylvindoline = S-adenosyl-L-homocysteine + 17-O-deacetylvindoline
   enzyme: tabersonine 16-O-methyltransferase (EC 2.1.1.94)
   note: natural substrates
   ids: KEGG R03229; MetaCyc RXN-7848; BRENDA BS320001
171. S-adenosyl-L-methionine + isorhamnetin = S-adenosyl-L-homocysteine + 4'-methoxyisorhamnetin
   enzyme:  (EC 2.1.1); kaempferol 4'-O-methyltransferase (EC 2.1.1.155); flavonoid 4'-O-methyltransferase (EC 2.1.1.231); flavonoid 3',5'-methyltransferase (EC 2.1.1.267)
   note: natural substrates
   ids: MetaCyc RXN-13931; BRENDA BS374599
172. furfuryl thiol + S-adenosyl-L-methionine = 2-[(methylsulfanyl)methyl]furan + S-adenosyl-L-homocysteine
   enzyme: thiol S-methyltransferase (EC 2.1.1.9)
   note: natural substrates
   ids: MetaCyc RXN-13727; BRENDA BS388711
173. taxifolin + S-adenosyl-L-methionine = 3'-O-methyl taxifolin + S-adenosyl-L-homocysteine
   enzyme: flavonoid 3',5'-methyltransferase (EC 2.1.1.267); flavone 3'-O-methyltransferase (EC 2.1.1.42)
   note: natural substrates
   ids: MetaCyc RXN-19657; BRENDA BS389851,BS424048
174. S-adenosyl-L-methionine + guanine26/guanine27 in tRNA = S-adenosyl-L-homocysteine + N2-methylguanine26/guanine27 in tRNA
   enzyme: tRNA (guanine26-N2/guanine27-N2)-dimethyltransferase (EC 2.1.1.215)
   note: This reaction is part of the overall reaction  |FRAME: RXN-12382|.; natural substrates, nucleotide
   ids: MetaCyc RXN-12378; BRENDA BS413591
175. S-adenosyl-L-methionine + N2-dimethylguanine26/N2-methylguanine27 = S-adenosyl-L-homocysteine + N2-dimethylguanine26/N2-dimethylguanine27
   enzyme: tRNA (guanine26-N2/guanine27-N2)-dimethyltransferase (EC 2.1.1.215)
   note: This reaction is part of the overall reaction  |FRAME: RXN-12382|.; natural substrates
   ids: MetaCyc RXN-12381; BRENDA BS413596
176. S-adenosyl-L-methionine + N2-methylguanine26/guanine27 in tRNA = S-adenosyl-L-homocysteine + N2-dimethylguanine26/guanine27 in tRNA
   enzyme: tRNA (guanine26-N2/guanine27-N2)-dimethyltransferase (EC 2.1.1.215)
   note: This reaction is part of the overall reaction  |FRAME: RXN-12382|.; natural substrates, nucleotide
   ids: MetaCyc RXN-12379; BRENDA BS413598
177. 2-octaprenyl-6-methoxy-1,4-benzoquinone + S-adenosyl-L-methionine = 2-octaprenyl-3-methyl-6-methoxy-1,4-benzoquinone + S-adenosyl-L-homocysteine
   enzyme: demethylmenaquinone methyltransferase (EC 2.1.1.163)
   note: natural substrates
   ids: MetaCyc RXN-14177; BRENDA BS417846
178. S-adenosyl-L-methionine + cytidine1402 in 16S rRNA = S-adenosyl-L-homocysteine + N4-methylcytidine1402 in 16S rRNA
   enzyme: 16S rRNA (cytosine1402-N4)-methyltransferase (EC 2.1.1.199)
   note: natural substrates, nucleotide
   ids: MetaCyc RXN-11638; BRENDA BS419566
179. 2 S-adenosyl-L-methionine + glycine = 2 S-adenosyl-L-homocysteine + N,N-dimethylglycine
   enzyme: glycine/sarcosine N-methyltransferase (EC 2.1.1.156)
   note: natural substrates
   ids: MetaCyc RXN-13404; BRENDA BS422324
180. S-adenosyl-L-methionine + 10-carboxy-13-deoxycarminomycin = S-adenosyl-L-homocysteine + 10-carboxy-13-deoxydaunorubicin
   enzyme: carminomycin 4-O-methyltransferase (EC 2.1.1.292)
   note: natural substrates
   ids: MetaCyc RXN-14832; BRENDA BS424025
181. thiobenzoic acid + S-adenosyl-L-methionine = methylthiobenzoate + S-adenosyl-L-homocysteine + H+
   enzyme: thiol S-methyltransferase (EC 2.1.1.9)
   note: natural substrates
   ids: MetaCyc RXN-13725; BRENDA BS424116
182. eriodictyol + S-adenosyl-L-methionine = homoeriodictyol + S-adenosyl-L-homocysteine
   enzyme:  (EC 2.1.1); caffeoyl-CoA O-methyltransferase (EC 2.1.1.104); flavonoid 3',5'-methyltransferase (EC 2.1.1.267)
   note: natural substrates
   ids: MetaCyc RXN-7753; BRENDA BS433717
183. 2 S-adenosyl-L-methionine + menaquinone-6 + reduced flavodoxin = S-adenosyl-L-homocysteine + L-methionine + 5'-deoxyadenosine + 8-methylmenaquinone-6 + oxidized flavodoxin
   enzyme: menaquinone C8-methyltransferase (EC 2.1.1.350)
   note: natural substrates, generic
   ids: MetaCyc RXN-18516; BRENDA BS444604
184. 2-methoxybenzoate + a [Co(I) methoxylated-aromatic-compound-specific corrinoid protein] = a [methyl-Co(III) methoxylated-aromatic-compound-specific corrinoid protein] + 2-hydroxybenzoate
   enzyme: methoxylated aromatic compound—corrinoid protein Co-methyltransferase (EC 2.1.1.382)
   note: natural substrates, protein
   ids: MetaCyc RXN-22562; BRENDA BS461978
185. S-adenosyl-L-methionine + 6-O-methylnorlaudanosoline = S-adenosyl-L-homocysteine + nororientaline
   enzyme: 6-O-methylnorlaudanosoline 5'-O-methyltransferase (EC 2.1.1.121)
   note: natural substrates
   ids: KEGG R04714; BRENDA BR1443
186. S-adenosyl-L-methionine + [cytochrome c]-methionine = S-adenosyl-L-homocysteine + [cytochrome c]-S-methyl-methionine
   enzyme: [cytochrome-c]-methionine S-methyltransferase (EC 2.1.1.123)
   note: natural substrates, protein
   ids: KEGG R04717; MetaCyc 2.1.1.123-RXN; BRENDA BR1445
187. S-adenosyl-L-methionine + (RS)-norcoclaurine = S-adenosyl-L-homocysteine + (RS)-coclaurine
   enzyme: (RS)-norcoclaurine 6-O-methyltransferase (EC 2.1.1.128)
   note: natural substrates
   ids: KEGG R05162; SABIO-RK 4779; BRENDA BR1450
188. S-adenosyl-L-methionine + DNA cytosine = S-adenosyl-L-homocysteine + DNA N4-methylcytosine
   enzyme: site-specific DNA-methyltransferase (cytosine-N4-specific) (EC 2.1.1.113)
   note: natural substrates, nucleotide
   ids: KEGG R03003; MetaCyc 2.1.1.113-RXN; BRENDA BR43873
189. S-adenosyl-L-methionine + phospholipid olefinic fatty acid = S-adenosyl-L-homocysteine + phospholipid methylene fatty acid
   enzyme: methylene-fatty-acyl-phospholipid synthase (EC 2.1.1.16)
   note: natural substrates
   ids: KEGG R03410; BRENDA BR43882
190. S-adenosyl-L-methionine + a 5'-(5'-triphosphoguanosine)-[mRNA] = S-adenosyl-L-homocysteine + a 5'-(N7-methyl 5'-triphosphoguanosine)-[mRNA]
   enzyme: mRNA (guanine-N7)-methyltransferase (EC 2.1.1.56)
   note: natural substrates, nucleotide
   ids: KEGG R03805; BRENDA BR43903
191. S-adenosyl-L-methionine + protein L-isoaspartate = S-adenosyl-L-homocysteine + protein L-isoaspartate alpha-methyl ester
   enzyme: protein-L-isoaspartate(D-aspartate) O-methyltransferase (EC 2.1.1.77)
   note: natural substrates
   ids: KEGG R04190; SABIO-RK 3908; BRENDA BR43919,BS419590
192. S-adenosyl-L-methionine + protein L-glutamate = S-adenosyl-L-homocysteine + protein L-glutamate methyl ester
   enzyme: protein-glutamate O-methyltransferase (EC 2.1.1.80)
   note: natural substrates
   ids: KEGG R02623; BRENDA BR43922
193. S-adenosyl-L-methionine + protein L-histidine = S-adenosyl-L-homocysteine + protein Ntau-methyl-L-histidine
   enzyme: protein-histidine N-methyltransferase (EC 2.1.1.85)
   note: natural substrates
   ids: KEGG R02627; BRENDA BR43926
194. S-adenosyl-L-methionine + 2-[(3S)-3-carboxy-3-(methylamino)propyl]-L-histidine-[translation elongation factor 2] = S-adenosyl-L-homocysteine + 2-[(3S)-3-carboxy-3-(dimethylamino)propyl]-L-histidine-[translation elongation factor 2]
   enzyme: diphthine synthase (EC 2.1.1.98)
   note: following after R04481, subsequently R08469; natural substrates
   ids: KEGG R08468; BRENDA BR50530
195. S-Adenosyl-L-methionine + Peptide 2-[3-carboxy-3-(dimethylammonio)propyl]-L-histidine <=> S-Adenosyl-L-homocysteine + Peptide diphthine
   enzyme: diphthine synthase (EC 2.1.1.98)
   note: following after R08468; natural substrates
   ids: KEGG R08469; BRENDA BR50531
196. S-adenosyl-L-methionine + 3-O-phospho-alpha-D-Man-(1->2)-alpha-D-Man-(1->2)-[alpha-D-Man-(1->3)-alpha-D-Man-(1->3)-alpha-D-Man-(1->2)-alpha-D-Man-(1->2)]n-alpha-D-Man-(1->3)-alpha-D-Man-(1->3)-alpha-D-Man-(1->3)-alpha-D-GlcNAc-diphospho-ditrans,octacis-undecaprenol = S-adenosyl-L-homocysteine + 3-O-methylphospho-alpha-D-Man-(1->2)-alpha-D-Man-(1->2)-[alpha-D-Man-(1->3)-alpha-D-Man-(1->3)-alpha-D-Man-(1->2)-alpha-D-Man-(1->2)]n-alpha-D-Man-(1->3)-alpha-D-Man-(1->3)-alpha-D-Man-(1->3)-alpha-D-GlcNAc-diphospho-ditrans,octacis-undecaprenol
   enzyme: 3-O-phospho-polymannosyl GlcNAc-diphospho-ditrans,octacis-undecaprenol 3-phospho-methyltransferase (EC 2.1.1.294)
   note: natural substrates, polymer
   ids: BRENDA BR50634
197. S-Adenosyl-L-methionine + Adenine in U6 snRNA <=> S-Adenosyl-L-homocysteine + N6-Methyladenine in U6 snRNA
   enzyme: U6 snRNA m6A methyltransferase (EC 2.1.1.346); (+)-O-methylkolavelool synthase (EC 2.1.1.347)
   note: natural substrates
   ids: BRENDA BR52312,BS442557
198. S-adenosyl-L-methionine + arsenic triglutathione + thioredoxin + 2 H2O = S-adenosyl-L-homocysteine + methylarsonous acid + 3 glutathione + thioredoxin disulfide
   enzyme: arsenite methyltransferase (EC 2.1.1.137)
   note: natural substrates, generic
   ids: MetaCyc RXN-22330; BRENDA BR53348
199. 2 S-adenosyl-L-methionine + arsenic triglutathione + 2 thioredoxin + H2O = S-adenosyl-L-homocysteine + dimethylarsinous acid + 3 glutathione + 2 thioredoxin disulfide
   enzyme: arsenite methyltransferase (EC 2.1.1.137)
   note: natural substrates, generic
   ids: MetaCyc 2.1.1.137-RXN; BRENDA BR53349
200. 3 S-adenosyl-L-methionine + arsenic triglutathione + 3 thioredoxin = S-adenosyl-L-homocysteine + trimethylarsane + 3 glutathione + 3 thioredoxin disulfide
   enzyme: arsenite methyltransferase (EC 2.1.1.137)
   note: natural substrates, generic
   ids: MetaCyc RXN-21028; BRENDA BR53350
201. S-adenosyl-L-methionine + cycloartenol = S-adenosyl-L-homocysteine + (24R)-24-methylcycloart-25-en-3beta-ol
   enzyme: cycloartenol 24-C-methyltransferase (EC 2.1.1.142)
   note: natural substrates
   ids: KEGG R05760; BRENDA BS189512
202. 5,10-methylenetetrahydrofolate + tRNA UpsiC + FADH2 = tetrahydrofolate + tRNA TpsiC + FAD
   enzyme: methylenetetrahydrofolate-tRNA-(uracil54-C5)-methyltransferase [NAD(P)H-oxidizing] (EC 2.1.1.74)
   note: natural substrates, generic, nucleotide
   ids: KEGG R03704; BRENDA BS319868
203. S-adenosyl-L-methionine + tRNA containing uridine at position 54 = S-adenosyl-L-homocysteine + tRNA containing ribothymidine at position 54
   enzyme: tRNA (uracil54-C5)-methyltransferase (EC 2.1.1.35)
   note: natural substrates, generic, nucleotide
   ids: KEGG R00594; BRENDA BS394986
204. 5,10-methylenetetrahydrofolate + tRNA UpsiC + NADH = tetrahydrofolate + tRNA TpsiC + NAD+
   enzyme: methylenetetrahydrofolate-tRNA-(uracil54-C5)-methyltransferase [NAD(P)H-oxidizing] (EC 2.1.1.74)
   note: natural substrates, generic, nucleotide
   ids: BRENDA BS420099
205. S-Adenosyl-L-methionine + m7G(5')pppRm-mRNA <=> S-Adenosyl-L-homocysteine + 5'-(N7-Methyl 5'-triphosphoguanosine)-(2'-O-methyl-purine-ribonucleotide)-(2'-O-methyl-ribonucleotide)-[mRNA]
   enzyme: methyltransferase cap2 (EC 2.1.1.296)
   note: natural substrates, nucleotide
   ids: BRENDA BS427531
206. S-adenosyl-L-methionine + (R,S)-norlaudanosoline = S-adenosyl-L-homocysteine + (RS)-6-O-methylnorlaudanosoline
   enzyme: (RS)-norcoclaurine 6-O-methyltransferase (EC 2.1.1.128)
   note: natural substrates
   ids: KEGG R04715; SABIO-RK 4371; BRENDA BS456359
207. S-adenosyl-L-methionine + arsenite = S-adenosyl-L-homocysteine + methylarsonate
   enzyme: arsenite methyltransferase (EC 2.1.1.137)
   note: natural substrates
   ids: SABIO-RK 5348; BRENDA BR43876
208. S-adenosyl-L-methionine + N-acetylneuraminic acid = S-adenosyl-L-homocysteine + N-acetyl-8-O-methyl-neuraminate
   enzyme: sialate-8-O-methyltransferase (EC 2.1.1.B3)
   note: natural substrates
   ids: SABIO-RK 12677; BRENDA BR48878
209. S-adenosyl-L-methionine + [phosphatase 2A protein]-leucine = S-adenosyl-L-homocysteine + [phosphatase 2A protein]-leucine methyl ester
   enzyme: [phosphatase 2A protein]-leucine-carboxy methyltransferase (EC 2.1.1.233)
   note: natural substrates
   ids: SABIO-RK 14525; BRENDA BR49828
210. S-adenosyl-L-methionine + (S)-norlaudanosoline = S-adenosyl-L-homocysteine + 6-O-methylnorlaudanosoline
   enzyme: (RS)-norcoclaurine 6-O-methyltransferase (EC 2.1.1.128)
   note: natural substrates
   ids: SABIO-RK 12918; BRENDA BS386681
211. HSCoM + methylcobalamin = CH3-SCoM + cob(I)alamin + H+
   enzyme: [methyl-Co(III) methanol-specific corrinoid protein]:coenzyme M methyltransferase (EC 2.1.1.246); [methyl-Co(III) methylamine-specific corrinoid protein]:coenzyme M methyltransferase (EC 2.1.1.247); methylated-thiol-coenzyme M methyltransferase (EC 2.1.1.251)
   note: natural substrates
   ids: SABIO-RK 14562; BRENDA BS417961
212. S-adenosyl-L-methionine + cyanidin 3-O-beta-D-glucoside = S-adenosyl-L-homocysteine + peonidin 3-O-beta-D-glucoside + H+
   enzyme: caffeoyl-CoA O-methyltransferase (EC 2.1.1.104); flavonoid 3',5'-methyltransferase (EC 2.1.1.267)
   note: natural substrates
   ids: SABIO-RK 14144; BRENDA BS422053
213. S-adenosyl-L-methionine + delphinidin 3-O-glucoside = S-adenosyl-L-homocysteine + petunidin 3-O-beta-D-glucoside
   enzyme: flavonoid 3',5'-methyltransferase (EC 2.1.1.267)
   note: natural substrates
   ids: SABIO-RK 14145; BRENDA BS422054
214. S-Adenosyl-L-methionine + tRNA guanine <=> S-Adenosyl-L-homocysteine + tRNA containing N1-methylguanine
   enzyme: tRNA (guanine37-N1)-methyltransferase (EC 2.1.1.228)
   note: natural substrates
   ids: KEGG R00597; SABIO-RK 14848
215. S-Adenosyl-L-methionine + rRNA <=> S-Adenosyl-L-homocysteine + rRNA containing N1-methylguanine
   enzyme: 23S rRNA (guanine745-N1)-methyltransferase (EC 2.1.1.187); 23S rRNA (guanine748-N1)-methyltransferase (EC 2.1.1.188); tRNA (guanine37-N1)-methyltransferase (EC 2.1.1.228)
   note: general reaction   The enzyme ec 2.1.1.187 specifically methylates guanine745 at N1 in 23S rRNA.   The enzyme ec 2.1.1.188 specifically methylates guanine748 at N1 in 23S rRNA.; natural substrates
   ids: KEGG R07233; SABIO-RK 317
216. S-Adenosyl-L-methionine + tRNA cytosine <=> S-Adenosyl-L-homocysteine + tRNA containing 5-methylcytosine
   enzyme: multisite-specific tRNA:(cytosine-C5)-methyltransferase (EC 2.1.1.202); tRNA (cytosine34-C5)-methyltransferase (EC 2.1.1.203); tRNA (cytosine38-C5)-methyltransferase (EC 2.1.1.204)
   note: general reaction; natural substrates, nucleotide
   ids: KEGG R00595
217. S-Adenosyl-L-methionine + tRNA guanine <=> S-Adenosyl-L-homocysteine + tRNA containing N7-methylguanine
   enzyme: tRNA (guanine46-N7)-methyltransferase (EC 2.1.1.33)
   note: natural substrates, generic, nucleotide
   ids: KEGG R00600
218. S-Adenosyl-L-methionine + tRNA containing 5-(aminomethyl)-2-thiouridine <=> S-Adenosyl-L-homocysteine + tRNA containing 5-[(methylamino)methyl]-2-thiouridylate
   enzyme: tRNA 5-(aminomethyl)-2-thiouridylate-methyltransferase (EC 2.1.1.61)
   note: natural substrates, generic, nucleotide
   ids: KEGG R00601
219. S-Adenosyl-L-methionine + tRNA guanine <=> S-Adenosyl-L-homocysteine + tRNA containing 2'-O-methylguanosine
   enzyme: tRNA (guanosine18-2'-O)-methyltransferase (EC 2.1.1.34)
   note: natural substrates, generic, nucleotide
   ids: KEGG R02917
220. 2 S-Adenosyl-L-methionine + Uroporphyrin III <=> 2 S-Adenosyl-L-homocysteine + Sirohydrochlorin
   enzyme: uroporphyrinogen-III C-methyltransferase (EC 2.1.1.107)
   note: incomplete reaction, possibly incorrect (see R03194); natural substrates
   ids: KEGG R03950
221. S-Adenosyl-L-methionine + (E)-2-Methylpropanal oxime <=> S-Adenosyl-L-homocysteine + 2-Methylpropanal O-methyloxime
   enzyme: isobutyraldoxime O-methyltransferase (EC 2.1.1.91)
   note: natural substrates
   ids: KEGG R04169
222. DNA containing 6-O-methylguanine + [Protein]-L-cysteine <=> Protein S-methyl-L-cysteine + DNA containing guanine
   enzyme: methylated-DNA-[protein]-cysteine S-methyltransferase (EC 2.1.1.63)
   note: natural substrates, generic, nucleotide
   ids: KEGG R04314
223. Methanol + Co(I) corrinoid protein <=> Methyl-Co(III) corrinoid protein + H2O
   enzyme: methanol-corrinoid protein Co-methyltransferase (EC 2.1.1.90)
   note: subsequently R10000   specific for methanol corrinoid protein [KO:K14081]; natural substrates, protein
   ids: KEGG R04384
224. R + Se-Adenosylselenomethionine <=> CH3-R + Se-Adenosyl-L-selenohomocysteine
   enzyme:  (EC 2.1.1)
   note: natural substrates, generic
   ids: KEGG R04939
225. 2-Hexaprenyl-6-hydroxyphenol + S-Adenosyl-L-methionine <=> 2-Hexaprenyl-6-methoxyphenol + S-Adenosyl-L-homocysteine
   enzyme:  (EC 2.1.1)
   note: natural substrates
   ids: KEGG R04981
226. Cobalt-precorrin 5 + S-Adenosyl-L-methionine + H2O <=> Cobalt-precorrin 6 + S-Adenosyl-L-homocysteine + Acetaldehyde
   enzyme:  (EC 2.1.1)
   note: multi-step reaction; natural substrates, multi-step reaction
   ids: KEGG R05811
227. S-Adenosyl-L-methionine + Adenine in rRNA <=> S-Adenosyl-L-homocysteine + rRNA containing N6-methyladenine
   enzyme: 23S rRNA (adenine1618-N6)-methyltransferase (EC 2.1.1.181)
   note: general reaction   The enzyme ec 2.1.1.181 methylates adenine1618 at N6 in 23S rRNA.; natural substrates, nucleotide
   ids: KEGG R07232
228. S-Adenosyl-L-methionine + rRNA <=> S-Adenosyl-L-homocysteine + rRNA containing N2-methylguanine
   enzyme: 16S rRNA (guanine966-N2)-methyltransferase (EC 2.1.1.171); 16S rRNA (guanine1207-N2)-methyltransferase (EC 2.1.1.172); 23S rRNA (guanine2445-N2)-methyltransferase (EC 2.1.1.173); 23S rRNA (guanine1835-N2)-methyltransferase (EC 2.1.1.174)
   note: general reaction   The enzyme ec 2.1.1.171 specifically methylates guanine966 at N2 in 16S rRNA.   The enzyme ec 2.1.1.172 specifically methylates guanine1207 at N2 in 16S rRNA.   The enzyme ec 2.1.1.173 specifically methylates guanine2445 at N2 in 23S rRNA.   The enzyme ec 2.1.1.174 specifically methylates guanine1835 at N2 in 23S rRNA.; natural substrates, nucleotide
   ids: KEGG R07234
229. S-Adenosyl-L-methionine + N-Methylserotonin <=> S-Adenosyl-L-homocysteine + Bufotenine
   enzyme: amine N-methyltransferase (EC 2.1.1.49)
   note: following after R02910; natural substrates
   ids: KEGG R08537
230. 2-Hydroxyethylphosphonate + Methylcobalamin + S-Adenosyl-L-methionine + H+ + e- <=> (S)-2-Hydroxypropylphosphonate + Cob(II)alamin + 5'-Deoxyadenosine + L-Methionine
   enzyme: cytidylyl-2-hydroxyethylphosphonate methyltransferase (EC 2.1.1.308)
   note: HEP C-methyltransferase   radical SAM; natural substrates
   ids: KEGG R08862
231. Methylamine + Coenzyme M <=> Ammonia + 2-(Methylthio)ethanesulfonate
   enzyme: [methyl-Co(III) methylamine-specific corrinoid protein]:coenzyme M methyltransferase (EC 2.1.1.247); methylamine-corrinoid protein Co-methyltransferase (EC 2.1.1.248)
   note: natural substrates
   ids: 
232. Dimethylamine + Coenzyme M <=> 2-(Methylthio)ethanesulfonate + Methylamine
   enzyme: [methyl-Co(III) methylamine-specific corrinoid protein]:coenzyme M methyltransferase (EC 2.1.1.247); dimethylamine-corrinoid protein Co-methyltransferase (EC 2.1.1.249)
   note: natural substrates
   ids: 
233. Coenzyme M + Methyl-Co(III) corrinoid protein <=> 2-(Methylthio)ethanesulfonate + Co(I) corrinoid protein
   enzyme: [methyl-Co(III) methanol-specific corrinoid protein]:coenzyme M methyltransferase (EC 2.1.1.246); [methyl-Co(III) methylamine-specific corrinoid protein]:coenzyme M methyltransferase (EC 2.1.1.247); methylated-thiol-coenzyme M methyltransferase (EC 2.1.1.251); [methyl-Co(III) tetramethylammonium-specific corrinoid protein]:coenzyme M methyltransferase (EC 2.1.1.253); [methyl-Co(III) glycine betaine-specific corrinoid protein]-coenzyme M methyltransferase (EC 2.1.1.377)
   note: natural substrates, protein
   ids: 
234. Methanethiol + Co(I) corrinoid protein <=> Hydrogen sulfide + Methyl-Co(III) corrinoid protein
   enzyme: methylated-thiol-coenzyme M methyltransferase (EC 2.1.1.251)
   note: natural substrates, protein
   ids: 
235. Methylamine + Co(I) corrinoid protein <=> Ammonia + Methyl-Co(III) corrinoid protein
   enzyme: methylamine-corrinoid protein Co-methyltransferase (EC 2.1.1.248)
   note: natural substrates, protein
   ids: 
236. Dimethylamine + Co(I) corrinoid protein <=> Methylamine + Methyl-Co(III) corrinoid protein
   enzyme: dimethylamine-corrinoid protein Co-methyltransferase (EC 2.1.1.249)
   note: natural substrates, protein
   ids: 
237. Trimethylamine + Co(I) corrinoid protein <=> Dimethylamine + Methyl-Co(III) corrinoid protein
   enzyme: trimethylamine-corrinoid protein Co-methyltransferase (EC 2.1.1.250)
   note: natural substrates, protein
   ids: 
238. Tetramethylammonium + Co(I) corrinoid protein <=> Trimethylamine + Methyl-Co(III) corrinoid protein
   enzyme: tetramethylammonium-corrinoid protein Co-methyltransferase (EC 2.1.1.252)
   note: natural substrates, protein
   ids: 
239. Tetrahydrofolate + Acetyl-CoA <=> 5-Methyltetrahydrofolate + CoA + CO
   enzyme: 5-methyltetrahydrofolate:corrinoid/iron-sulfur protein Co-methyltransferase (EC 2.1.1.258)
   note: natural substrates
   ids: 
240. Methyl-Co(III) corrinoid protein + Tetrahydrosarcinapterin <=> Co(I) corrinoid protein + 5-Methyl-H4SPT
   enzyme: 5-methyltetrahydrosarcinapterin:corrinoid/iron-sulfur protein Co-methyltransferase (EC 2.1.1.245)
   note: natural substrates, protein
   ids: 
241. S-Adenosyl-L-methionine <=> S-Adenosyl-L-homocysteine
   enzyme:  (EC 2.1.1)
   note: natural substrates
   ids: 
242. S-Adenosyl-L-methionine + Adenine in rRNA <=> S-Adenosyl-L-homocysteine + N1-Methyladenine in rRNA
   enzyme: 25S rRNA (adenine2142-N1)-methyltransferase (EC 2.1.1.286); 25S rRNA (adenine645-N1)-methyltransferase (EC 2.1.1.287)
   note: natural substrates, nucleotide
   ids: 
243. S-Adenosyl-L-methionine + 7-[(3S)-3-Amino-3-carboxypropyl]-4-demethylwyosine in tRNA(Phe) <=> S-Adenosyl-L-homocysteine + 7-[(3S)-(3-Amino-3-carboxypropyl)]wyosine in tRNA(Phe)
   enzyme: tRNAPhe 7-[(3-amino-3-carboxypropyl)-4-demethylwyosine37-N4]-methyltransferase (EC 2.1.1.282)
   note: natural substrates, nucleotide
   ids: 
244. 7-[(3S)-(3-Amino-3-carboxypropyl)]wyosine in tRNA(Phe) + S-Adenosyl-L-methionine <=> 7-[(3S)-3-Amino-3-(methoxycarbonyl)propyl]wyosine in tRNA(Phe) + S-Adenosyl-L-homocysteine
   enzyme: tRNAPhe [7-(3-amino-3-carboxypropyl)wyosine37-O]-methyltransferase (EC 2.1.1.290)
   note: natural substrates, nucleotide
   ids: